MNXR200568: reaction in the MetaNetX namespace

Reaction: an aldehyde [side 1] = an aldehyde [side 2]
Mass and charge balanced. Transport between compartments.

The same reaction in each source database:
- MetaCyc RXN0-7247: an aldehyde [inside] <=> an aldehyde [outside]
